# CG12262, CG12262 gene product from transcript CG12262-RA (Drosophila melanogaster)

Lipid-related gene in the LIPID MAPS Proteome Database (LMP009122). Gene ID 38864. UniProt Q9VSA3.

Synonyms: CG 12262; Dmel\CG12262
Map Location: 66A10-66A10
Similarity: Belongs to the acyl-CoA dehydrogenase family.
GO function: acyl-CoA dehydrogenase activity (IEA); flavin adenine dinucleotide binding (IEA)
Domains: Acyl-CoA dehydrogenase, conserved site; Acyl-CoA dehydrogenase/oxidase C-terminal; Acyl-CoA dehydrogenase/oxidase, N-terminal; Acyl-CoA dehydrogenase/oxidase, N-terminal and middle domain; Acyl-CoA oxidase/dehydrogenase, central domain